EC 4.4.1.24: (2R)-sulfolactate sulfo-lyase (BRENDA)
Reaction: (2R)-3-sulfolactate = pyruvate + HSO3-
Class: Lyases > Carbon-sulfur lyases > Carbon-sulfur lyases (only sub-subclass identified to date)
Synonyms: (R)-sulfolactate sulfo-lyase, 3-sulfolactate sulfo-lyase, desulfonative sulfolactate sulfo-lyase, More, Suy, SuyAB
KEGG pathways: Cysteine and methionine metabolism
MetaCyc pathways: (R)-cysteate degradation; sulfolactate degradation I

Protein in Paracoccus pantotrophus: suyA (Q58Y44) (strongly inducible enzyme, gene suyAB) [Rein 2005]
Reaction and mechanism in Paracoccus pantotrophus: (2R)-3-sulfolactate = pyruvate + hydrogensulfite (putative reaction mechanism) [Rein 2005]
Natural substrates and products in Paracoccus pantotrophus: 3-sulfolactate -> pyruvate + bisulfite (desulfonation step involved in cysteate dissimilation, metabolic pathway in the cell, overview) [Rein 2005]; activity with 3-sulfopyruvate in vivo by cysteate-grown cells only after membrane permeabilization [Rein 2005]
Substrates and products in Paracoccus pantotrophus: 3-sulfolactate -> pyruvate + bisulfite [Rein 2005]
Metals and ions in Paracoccus pantotrophus: Co2+ (can substitute for Fe2+ at 2mM) [Rein 2005]; Fe2+ (required for activity) [Rein 2005]; Mn2+ (can substitute for Fe2+ at 2mM) [Rein 2005]
Activators (+) in Paracoccus pantotrophus: the enzyme is strongly inducible [Rein 2005]
Inhibitors (-) in Paracoccus pantotrophus: EDTA (70% inhibition at 1 mM) [Rein 2005]
Specific activity in Paracoccus pantotrophus: 0.3 µmol/min/mg (purified enzyme) [Rein 2005]
Source tissue in Paracoccus pantotrophus: culture condition:(R)-cysteate-grown cell (i.e. 2-amino-3-sulfopropionate, is the sole carbon and energy source of the organism with either nitrate or molecular oxygen as terminal electron acceptor) [Rein 2005]; culture condition:sulfolactate-grown cell [Rein 2005]
Subunits in Paracoccus pantotrophus: x * 8000, alpha-subunit, + x * 42000, beta-subunit, SDS-PAGE [Rein 2005]
Molecular weight in Paracoccus pantotrophus: 8000 Da (x * 8000, alpha-subunit, + x * 42000, beta-subunit, SDS-PAGE) [Rein 2005]; 42000 Da (x * 8000, alpha-subunit, + x * 42000, beta-subunit, SDS-PAGE) [Rein 2005]
Cloning in Paracoccus pantotrophus: gene suyAB, DNA and amino acid sequence determination and analysis [Rein 2005]
Purification in Paracoccus pantotrophus: from cysteate-grown cells by anion exchange chromatography and hydrophobic interaction chromatography, to near homogeneity [Rein 2005]
Names used in Paracoccus pantotrophus: 3-sulfolactate sulfo-lyase [Rein 2005]; the enzyme belongs to the altronate dehydratase family [Rein 2005]; Suy [Rein 2005]

Protein in Chromohalobacter salexigens: studied in [Denger 2010]
Substrates and products in Chromohalobacter salexigens: (2R)-3-sulfolactate -> pyruvate + bisulfite [Denger 2010]
Activators (+) in Chromohalobacter salexigens: inducible enzyme activity, activity detected in extract of sulfolactate-grown cells [Denger 2010]
Specific activity in Chromohalobacter salexigens: 0.13 µmol/min/mg (crude extract) [Denger 2010]; 0.2 µmol/min/mg (in the soluble fraction) [Denger 2010]
Localisation in Chromohalobacter salexigens: soluble [Denger 2010]
Stability in Chromohalobacter salexigens: after freezing no residual enzyme activity [Denger 2010]
Storage in Chromohalobacter salexigens: 4°C, 1 day, 50% loss of activity [Denger 2010]
Names used in Chromohalobacter salexigens: desulfonative sulfolactate sulfo-lyase [Denger 2010]; SuyAB [Denger 2010]

Protein in Cupriavidus pinatubonensis: studied in [Mayer 2010]
Substrates and products in Cupriavidus pinatubonensis: (2R)-3-sulfolactate -> pyruvate + bisulfite [Mayer 2010]
Specific activity in Cupriavidus pinatubonensis: 0.016 µmol/min/mg (crude extract) [Mayer 2010]
Molecular weight in Cupriavidus pinatubonensis: 42000 Da (SDS-PAGE) [Mayer 2010]
Names used in Cupriavidus pinatubonensis: (R)-sulfolactate sulfo-lyase [Mayer 2010]; SuyAB [Mayer 2010]

Substrates and products in Chromohalobacter salexigens DSM 3043: (2R)-3-sulfolactate -> pyruvate + bisulfite [Denger 2010]

References:
[Rein 2005] Rein, U.; Gueta, R.; Denger, K.; Ruff, J.; Hollemeyer, K.; Cook, A.M. Dissimilation of cysteate via 3-sulfolactate sulfo-lyase and a sulfate exporter in Paracoccus pantotrophus NKNCYSA (2005), Microbiology, 151, 737-747.
[Mayer 2010] Mayer, J.; Huhn, T.; Habeck, M.; Denger, K.; Hollemeyer, K.; Cook, A.M. 2,3-Dihydroxypropane-1-sulfonate degraded by Cupriavidus pinatubonensis JMP134: purification of dihydroxypropanesulfonate 3-dehydrogenase (2010), Microbiology, 156, 1556-1564.
[Denger 2010] Denger, K.; Cook, A.M. Racemase activity effected by two dehydrogenases in sulfolactate degradation by Chromohalobacter salexigens: purification of (S)-sulfolactate dehydrogenase (2010), Microbiology, 156, 967-974.